MYBL2 (Homo sapiens): relations recorded in PhosphoSitePlus

MYBL2 has its phosphorylation controlled by CDK2 [PMID 19276368, 23749302, 24719451, 25159151, 27251275, 32979888 and 1 more]; CSNK2A1 [PMID 11522824, 23749302].